Glycerophospholipid metabolism in Koribacter versatilis (strain Ellin345)

Class: Membrane lipid metabolism

Member: Glycerol-3-phosphate dehydrogenase [NAD(P)+], gene gpsA (Acid345_2137), UniProt Q1IPR2, EC 1.1.1.94
  dihydroxyacetone phosphate + NADH + H(+) => sn-glycerol 3-phosphate + NAD(+) [RHEA:11092]
  dihydroxyacetone phosphate + NADPH + H(+) => sn-glycerol 3-phosphate + NADP(+) [RHEA:11096]
  Location: Cytoplasm
  Function: Catalyzes the reduction of the glycolytic intermediate dihydroxyacetone phosphate (DHAP) to sn-glycerol 3-phosphate (G3P), the key precursor for phospholipid synthesis.
  Evidence for the pathway: by sequence model
